MNXR159765: Demethylation of rosuvastatin in hepatocytes

Reaction: 2 S-adenosyl-L-homocysteine + 3 H(+) + O2 + NADPH + Rosuvastatin = 2 S-adenosyl-L-methionine + NADP(+) + H2O2 + N-desmethyl-rosuvastatin
Mass and charge balanced.

The same reaction in each source database:
- BiGG NDERSVhc (Demethylation of rosuvastatin in hepatocytes): Nicotinamide adenine dinucleotide phosphate + 2 S-Adenosyl-L-methionine + Hydrogen peroxide + N-desmethyl-rosuvastatin = H+ + Nicotinamide adenine dinucleotide phosphate - reduced + O2 O2 + 2 S-Adenosyl-L-homocysteine + Rosuvastatin
